MNXR200859: reaction in the MetaNetX namespace

Reaction: FADH2 + 3 H(+) + O2 + bromide + melleolide F = 6'-bromomelleolide F + FAD + 2 H2O
Mass and charge balanced.
Compounds:
- FADH2 (MNXM1105762; chebi:58307), C27H33N9O15P2, charge -2, SMILES CC1=CC2=C(C=C1C)N(C[C@H](O)[C@H](O)[C@H](O)COP(=O)([O-])OP(=O)([O-])OC[C@H]1O[C@@H](N3C=NC4=C3N=CN=C4N)[C@H](O)[C@@H]1O)C1=C(N2)C(=O)NC(=O)N1
- H(+) (MNXM1; mnx:PROTON), H, charge 1, SMILES [H+]
- O2 (MNXM735438; chebi:15379), O2, charge 0, SMILES O=O
- bromide (MNXM740736; chebi:15858), Br, charge -1, SMILES [Br-]
- melleolide F (MNXM818526; chebi:167712), C23H30O6, charge 0, SMILES CC1=CC(O)=CC(O)=C1C(=O)O[C@@H]1C[C@]2(C)[C@H]3CC(C)(C)C[C@H]3C=C(CO)[C@]12O
- 6'-bromomelleolide F (MNXM1128854; chebi:167714), C23H29BrO6, charge 0, SMILES CC1=C(Br)C(O)=CC(O)=C1C(=O)O[C@@H]1C[C@]2(C)[C@H]3CC(C)(C)C[C@H]3C=C(CO)[C@]12O
- FAD (MNXM1364149; chebi:57692), C27H33N9O15P2, charge 0, SMILES CC1=CC2=C(C=C1C)N(C[C@H](O)[C@H](O)[C@H](O)COP(=O)(O)OP(=O)(O)OC[C@H]1O[C@@H](N3C=NC4=C3N=CN=C4N)[C@H](O)[C@@H]1O)C1=NC(=O)NC(=O)C1=N2
- H2O (WATER; mnx:WATER), H2O, charge 0, SMILES [H]O[H]

The same reaction in each source database:
- Rhea 67164: melleolide F + bromide + FADH2 + O2 = 6'-bromomelleolide F + FAD + 2 H2O
